Citric acid = Isocitric acid ( Citrate cycle )

Organism: Homo sapiens
Source: INOH (Pathway Commons 12) MI0022078

Steps in order:

1. Lyase process
Citric acid -> cis-Aconitic acid + H2O
Compartment: cell
Catalysed by: ACO2 | ACO1
Follows, from another pathway: ATP + CoA + Citric acid = ADP + Acetyl-CoA + Oxaloacetic acid + Orthophosphate ( Citrate cycle )
Followed by: step 2

2. Lyase process
cis-Aconitic acid + H2O -> Isocitric acid
Compartment: cell
Catalysed by: ACO2 | ACO1

Members (2): ACO1, ACO2